Relations of Homo sapiens MIR186 in Comparative Toxicogenomics Database, through Pathway Commons
Gene-to-gene relations here were derived automatically, often by joining two papers through a shared chemical. They need not mean that one gene acts on the other.

MIR186 controls expression of CDK1 [PMID 30145177]; VIM.
MIR186 is affected by Diosbulbin B [PMID 30145177]; Resveratrol [PMID 23557933]; bisphenol A [PMID 31601247]; cyclosporin A [PMID 27989131]; formaldehyde [PMID 21147603]; fulvestrant [PMID 31601247]; hydrogen peroxide [PMID 26339600]; progesterone [PMID 22950660, 30328349]; sodium arsenite [PMID 34032870].